MetaCyc pathway: anthocyanidin 3-malylglucoside biosynthesis (acyl-glucose dependent)

3 reactions in ModelSEED biochemistry, ordered through shared intermediates.

1. rxn42377 | unnamed reaction | Cyanidin 3-O-glucoside + 1-O-beta-D-malylglucose <=> D-Glucose + cyanidin 3-O-(6"-O-malyl-beta-D-glucoside) | dG'0 -1.9 +/- 0.4 kcal/mol (eQuilibrator)
2. rxn46826 | unnamed reaction | Mirtillin + 1-O-beta-D-malylglucose <=> D-Glucose + delphinidin 3-O-(6"-O-malyl-beta-D-glucoside) | dG'0 -2.1 +/- 0.4 kcal/mol (eQuilibrator)
3. rxn47626 | pelargonidin 3-O-glucoside 6"-)-malyltransferase | Pelargonidin 3-glucoside + 1-O-beta-D-malylglucose <=> D-Glucose + pelargonidin 3-O-(6"-O-malyl-beta-D-glucoside) | dG'0 -1.9 +/- 0.4 kcal/mol (eQuilibrator)

Classes: Anthocyanin Biosynthesis; Metabolic Clusters; Flavonoid Biosynthesis; Phenylpropanoid Derivative Biosynthesis; Secondary Metabolite Biosynthesis